Multidrug (cpd29406) in ModelSEED biochemistry

Formed in:
- Multidrug [outside] <=> Multidrug [inside] (rxn29251)